MNXR97293: Digalactosyl-diacylglycerol galactohydrolase (18:3(9Z,12Z,15Z)/16:3(4Z,7Z,10Z))

Reaction: D-Galactose + Monogalactosyldiacylglycerol (1-(9Z,12Z,15Z)-octadecatrienoyl,2-(4Z,7Z,10Z)-hexadecatrienoyl, 18:3(9Z,12Z,15Z)/16:3(4Z,7Z,10Z)) = Digalactosyldiacylglycerol (1-(9Z,12Z,15Z)-octadecatrienoyl,2-(4Z,7Z,10Z)-hexadecatrienoyl, 18:3(9Z,12Z,15Z)/16:3(4Z,7Z,10Z)) + H2O
Not balanced or not checked.
Compounds:
- D-Galactose (MNXM1364488; biggM:gal), C6H12O6, charge 0, SMILES OC[C@H]1O[C@H](O)[C@H](O)[C@@H](O)[C@H]1O
- Monogalactosyldiacylglycerol (1-(9Z,12Z,15Z)-octadecatrienoyl,2-(4Z,7Z,10Z)-hexadecatrienoyl, 18:3(9Z,12Z,15Z)/16:3(4Z,7Z,10Z)) (MNXM146294; biggM:mgdg1839Z12Z15Z1634Z7Z10Z)
- Digalactosyldiacylglycerol (1-(9Z,12Z,15Z)-octadecatrienoyl,2-(4Z,7Z,10Z)-hexadecatrienoyl, 18:3(9Z,12Z,15Z)/16:3(4Z,7Z,10Z)) (MNXM146277; biggM:dgdg1839Z12Z15Z1634Z7Z10Z)
- H2O (WATER; mnx:WATER), H2O, charge 0, SMILES [H]O[H]

The same reaction in each source database:
- BiGG DGDGGH1839Z12Z15Z1634Z7Z10Z (Digalactosyl-diacylglycerol galactohydrolase (18:3(9Z,12Z,15Z)/16:3(4Z,7Z,10Z))): D-Galactose + Monogalactosyldiacylglycerol (1-(9Z,12Z,15Z)-octadecatrienoyl,2-(4Z,7Z,10Z)-hexadecatrienoyl, 18:3(9Z,12Z,15Z)/16:3(4Z,7Z,10Z)) = Digalactosyldiacylglycerol (1-(9Z,12Z,15Z)-octadecatrienoyl,2-(4Z,7Z,10Z)-hexadecatrienoyl, 18:3(9Z,12Z,15Z)/16:3(4Z,7Z,10Z)) + H2O H2O
